Reaction: Glu-Arg-Gln-Ala-Asn + Phe-Leu-Gly-Lys = Glu-Arg-Gln-Ala-Asn-Phe-Leu-Gly-Lys + H2O
Not balanced or not checked.

The same reaction in each source database:
- SABIO-RK: H2O + Glu-Arg-Gln-Ala-Asn-Phe-Leu-Gly-Lys = Phe-Leu-Gly-Lys + Glu-Arg-Gln-Ala-Asn

Names: HIV-1 retropepsin
EC numbers: 3.4.23.16 (HIV-1 retropepsin)
Source identifiers: SABIO-RK 11712
MetaNetX MNXR130726
